Relations of Homo sapiens D-galactopyranose in Recon X, through Pathway Commons
Pathway Commons derived these pairs by rule from the database's reactions. Any PMIDs belong to those reactions, and may not test the pair.

D-galactopyranose is produced from 3-O-beta-D-galactopyranosyl-sn-glycerol [PMID 3569296]; Digalactosylceramide [PMID 2836863, 11775551, 11828341, 15003450]; N-acyl-beta-D-galactosylsphingosine [PMID 7601472]; galactitol [PMID 12704219]; lactose [PMID 39554, 1755850, 1794986, 1953646, 2111707, 3143362 and 7 more]; psychosine(1+) [PMID 8281145].
D-galactopyranose is used to produce 3-O-beta-D-galactopyranosyl-sn-glycerol [PMID 3569296]; D-galactopyranose 1-phosphate [PMID 8908517]; alpha-D-galactose 1-phosphate(2-) [PMID 4371022]; galactitol [PMID 12704219]; psychosine(1+) [PMID 8281145].
D-galactopyranose reacts with glycerol [PMID 3569296]; sphingosine(1+) [PMID 8281145].